Reaction: 2 UDPglucuronate + Bilirubin <-> 2 UDP + Bilirubin beta-diglucuronide (SABIO-RK)

Homo sapiens: glucuronosyltransferase (EC 2.4.1.17), UGT1A1 (P22309). Source: Influence of mutations associated with Gilbert and Crigler-Najjar type II syndromes on the glucuronidation kinetics of bilirubin and other UDP-glucuronosyltransferase 1A substrates (PMID 18004206).
  - UDPglucuronate + Bilirubin => UDP + Bilirubin beta-diglucuronide; rate law Allosteric feedback inhibition; recombinant; pH 7.4, 37 °C; Km(Bilirubin) 2.6e-07 ± 1e-08 M, concentration(Bilirubin) 1e-07 to 1e-05 M, Ki(Bilirubin) 4.8e-05 ± 2e-06 M, Vmax 1.8e-08 ± 6.667e-11 mol s^-1 g^-1, concentration(unknown compound) 0.05 mg/ml, concentration(UDPglucuronate) 0.005 M, Vmax/Km(Bilirubin) 0.06923 l g^-1 s^-1
  - Bilirubin + UDPglucuronate => Bilirubin beta-diglucuronide + UDP
Homo sapiens: glucuronosyltransferase (EC 2.4.1.17), UGT1A1 (P22309). Source: A phenylalanine codon deletion at the UGT1 gene complex locus of a Crigler-Najjar type I patient generates a pH-sensitive bilirubin UDP-glucuronosyltransferase (PMID 8226884).
  - Bilirubin + UDPglucuronate => UDP + Bilirubin beta-diglucuronide; tissue liver; recombinant; pH 7.6, 37 °C; concentration(Bilirubin) 2e-06 to 3.5e-05 M, Km(Bilirubin) 2.5e-06 M, concentration(UDPglucuronate) 0.00141 M
  - Bilirubin + UDPglucuronate => Bilirubin beta-diglucuronide + UDP; tissue liver; recombinant; pH 6.4, 37 °C; concentration(UDPglucuronate) 0.00141 M, concentration(Bilirubin) 2e-06 to 3.5e-05 M, Km(Bilirubin) 2.5e-06 M
  - UDPglucuronate + Bilirubin => Bilirubin beta-diglucuronide + UDP; tissue liver
Macaca mulatta: glucuronosyltransferase (EC 2.4.1.17), Q95KM4. Source: Isolation and characterization of a UDP-glucuronosyltransferase (UGT1A01) cloned from female rhesus monkey (PMID 12051676).
  - Bilirubin + UDPglucuronate => Bilirubin beta-diglucuronide + UDP; tissue liver; rate law Michaelis-Menten; recombinant; pH 7.1, 37 °C; Vmax 1.05e-09 ± 1e-10 mol s^-1 g^-1, Km(Bilirubin) 4e-06 ± 2e-06 M, concentration(unknown compound) 0.025 to 0.25 mg/ml, concentration(UDPglucuronate) 0.002 M, Vmax/Km(Bilirubin) 0.0002625 l g^-1 s^-1